probable amino acid permease (PA4072)

Organism: Pseudomonas aeruginosa PAO1
Location: Cytoplasmic Membrane
General function: amino acid transmembrane transport
Specific function: amino acid transmembrane transporter activity